Organism: Chlamydia trachomatis serovar L2 (strain ATCC VR-902B / DSM 19102 / 434/Bu)

Member: Phosphate acyltransferase, gene plsX (CTL0182), UniProt B0B939, EC 2.3.1.274
  a fatty acyl-[ACP] + phosphate = an acyl phosphate + holo-[ACP] [RHEA:42292]
  Location: Cytoplasm
  Evidence for the pathway: by sequence model

Pathway: phospholipid metabolism (lipid metabolism) in Chlamydia trachomatis serovar L2 (strain ATCC VR-902B / DSM 19102 / 434/Bu).
